EC 3.4.24.34: neutrophil collagenase

Reaction catalysed:
- Cleavage of interstitial collagens in the triple helical domain. Unlike EC 3.4.24.7, this enzyme cleaves type III collagen more slowly than type I
Other names: matrix metalloproteinase 8
Comments:
- Similar to interstitial collagenase in specificity.
- Stored in the specific granules of neutrophil leukocytes.
- Belongs to peptidase family M10B.
Class: Hydrolases (EC 3.-.-.-) > Acting on peptide bonds (peptidases) (EC 3.4.-.-) > Metalloendopeptidases (EC 3.4.24.-)
Cofactors recorded on its proteins: Ca(2+) (3), Zn(2+) (3)

Swiss-Prot proteins (3 in 3 organisms):
- Homo sapiens (Human): MMP8 (P22894)
- Mus musculus (Mouse): Mmp8 (O70138)
- Rattus norvegicus (Rat): Mmp8 (O88766)
